MNXR133948: reaction in the MetaNetX namespace

Reaction: N-Succinyl-D-asparagine = N-Succinyl-L-asparagine
Not balanced or not checked.
Compounds:
- N-Succinyl-D-asparagine (MNXM164963; sabiorkM:24605)
- N-Succinyl-L-asparagine (MNXM168602; sabiorkM:24620)
EC numbers: 5.1.1

The same reaction in each source database:
- SABIO-RK 9732: N-Succinyl-L-asparagine = N-Succinyl-D-asparagine
